MNXR165422: deoxyribodipyrimidine photo-lyase

Reaction: a thymidine dimer in DNA = cyclobutadithymidine in DNA
Not balanced or not checked.
Compounds:
- a thymidine dimer in DNA (MNXM1090902; rheaG:14449)
- cyclobutadithymidine in DNA (MNXM1090920; rheaG:14585)
EC numbers: 4.1.99.3 (deoxyribodipyrimidine photo-lyase)

The same reaction in each source database:
- Rhea 10672: cyclobutadithymidine in DNA = a thymidine dimer in DNA
